# potassium voltage-gated channel subfamily G member 3
KEGG ortholog K04902
Symbol: KCNG3, KV6.3

[Functional classification]
KEGG Orthology (KO) > Brite Hierarchies > Protein families: signaling and cellular processes > Ion channels
Ion channels > Voltage-gated cation channels > Potassium channel, voltage-gated (Kv)

[Genes in model organisms]
Homo sapiens (human): KCNG3
Mus musculus (house mouse): Kcng3
Rattus norvegicus (rat): Kcng3
Danio rerio (zebrafish): kcng3

[Cross-references]
GO: 0005251
TC: 1.A.1.2.17

[References]
Mederos Y Schnitzler M et al. Mutation of histidine 105 in the T1 domain of the potassium channel Kv2.1 disrupts heteromerization with Kv6.3 and Kv6.4. J Biol Chem 284:4695-704 (2009) PMID:19074135
